CFH
Organism: Homo sapiens

Complexes listed under this subunit:
1. Complement factor H complex: CFH x2 [ComplexPortal, PDB; PMID 20378178, 26489954, 19505476, 14755292, 22471560; PDB:3r62]